Formation and asymmetric localisation of transmembrane complexes

Organism: Drosophila melanogaster
Source: Reactome R-DME-350411

Spatzle (SPZ) dimer binding leads to Toll (TL) receptor homodimerisation and activation.
Evidence (PubMed): 17563758, 17574020

Parent pathway: Planar Cell Polarity pathway

Steps in order:

(1) DSH binds to FZ at the plasma membrane
Inputs: DSH [cytosol] + VANG:STAN dimer:FZ [plasma membrane]
Outputs: VANG:STAN dimer:FZ:DSH [plasma membrane]
In the cytosol, the PDZ domain of Dishevelled (DSH) binds to the transmembrane receptor Frizzled (FZ) at the plasma membrane.
Where:
  VANG:STAN dimer:FZ = complex of VANG, STAN dimer, FZ
  STAN dimer = complex of 2 STAN
  VANG:STAN dimer:FZ:DSH = complex of VANG, DSH, STAN dimer, FZ
Evidence (PubMed): 9716412, 14636582
Follows, from another pathway: FZ and VANG bind to STAN homodimer (in Homo-/heterophilic binding of transmembrane components)
Next: step 2

(2) PK binds to VANG at the plasma membrane
Inputs: VANG:STAN dimer:FZ:DSH [plasma membrane] + PK [cytosol]
Outputs: PK:VANG:STAN dimer:FZ:DSH [plasma membrane]
C-terminal region of Vang Gogh (VANG) binds to a C-terminal region of Prickle (PK). Both VANG and PK are both able to bind to themselves in the same regions.
Where:
  PK:VANG:STAN dimer:FZ:DSH = complex of VANG, DSH, STAN dimer, FZ, PK
Evidence (PubMed): 12941693, 12756182
Next: step 3

(3) DGO binds to DSH
Inputs: PK:VANG:STAN dimer:FZ:DSH [plasma membrane] + DGO [cytosol]
Outputs: PK:VANG:STAN dimer:FZ:DSH:DGO [plasma membrane]
Diego (DGO) binding to Dishevelled (DSH) enhances Frizzled (FZ) PCP signalling. DGO, like FZ is required in R3/Distal cell fate. DGO binds to PDZ domain of DSH. DGO binding to DSH protects it from (Prickle) PK binding and its antagonistic effects. DGO could help promote DSH activation via stimulation of its phosphorylation.
Where:
  PK:VANG:STAN dimer:FZ:DSH:DGO = complex of VANG, DSH, STAN dimer, FZ, PK, DGO
Evidence (PubMed): 15937478
Leads on, in another pathway, to: VANG, IN, FY, and FRTZ colocalise at the plasma membrane (in Inhibition of actin polymerization); DSH binds to DAAM (in Activation of RHO1 by FZ:DSH complex); DSH binds to RAC1:GTP (in Activation of RAC1:GTP by FZ:DSH complex)

Genes (6): Vang, dgo, dsh, fz, pk, stan